Programmed cell death 6-interacting protein (gene PDCD6IP, UniProt Q8WUM4, HMDBP07936, locus 3p22.3); also called ALG-2-interacting protein 1, Hp95, PDCD6-interacting protein

Organism: Homo sapiens
Location: Cytoplasm; Cytoplasm; Melanosome; cytoskeleton; cytosol; centrosome
General function: Cell cycle control, cell division, chromosome partitioning
Specific function: Class E VPS protein involved in concentration and sorting of cargo proteins of the multivesicular body (MVB) for incorporation into intralumenal vesicles (ILVs) that are generated by invagination and scission from the limiting membrane of the endosome. Binds to the phospholipid lysobisphosphatidic acid (LBPA) which is abundant in MVBs internal membranes. The MVB pathway appears to require the sequential function of ESCRT-O, -I,-II and -III complexes. The ESCRT machinery also functions in topologically equivalent membrane fission events, such as the terminal stages of cytokinesis and enveloped virus budding (HIV-1 and other lentiviruses). Appears to be an adapter for a subset of ESCRT-III proteins, such as CHMP4, to function at distinct membranes. Required for completion of cytokinesis. Involved in HIV-1 virus budding. Can replace TSG101 it its role of supporting HIV-1 release; this function implies the interaction with CHMP4B. May play a role in the regulation of both apoptosis and cell proliferation
Domains: BRO1 (PF03097)

Associated metabolites:
Calcium

References:
PMID 14702039, PMID 15489334, PMID 19608861, PMID 18669648, PMID 19413330, PMID 17081065, PMID 10718198, PMID 17853893, PMID 18256029, PMID 11683497, PMID 12860994, PMID 14505569, PMID 14505570, PMID 14519844, PMID 14678797, PMID 14583093, PMID 14739459, PMID 15849434, PMID 15908698, PMID 16957052, PMID 17428861, PMID 17556548, PMID 19520058, PMID 17350572, PMID 17277784, PMID 18066081, PMID 18511562, PMID 18948538, PMID 18940611